# 3-deoxy-manno-octulosonate cytidylyltransferase (gene KDSB, UniProt Q6G0M4, HMDBP13831); also called CMP-2-keto-3-deoxyoctulosonic acid synthase, CKS, CMP-KDO synthase

Organism: Bartonella quintana str. Toulouse
EC: 2.7.7.38
Specific function: Activates KDO (a required 8-carbon sugar) for incorporation into bacterial lipopolysaccharide in Gram-negative bacteria.
Domains: CTP_transf_3 (PF02348)

## Pathways
CMP-3-deoxy-D-manno-octulosonate biosynthesis; Lipopolysaccharide biosynthesis (map00540)

## Associated metabolites
Lipopolysaccharide

## Gene Ontology
Biological process: CMP-keto-3-deoxy-D-manno-octulosonic acid biosynthetic process; lipopolysaccharide biosynthetic process
Cellular component: cytoplasm
Molecular function: 3-deoxy-manno-octulosonate cytidylyltransferase activity

## References
PMID 15210978